An enzyme

## Reaction
- geranylgeranyl diphosphate + H2O = (R)-nephthenol + diphosphate

## Reactions in KEGG
- Geranylgeranyl diphosphate + H2O <=> (R)-Nephthenol + Diphosphate (R10897)

## Substrates
- geranylgeranyl diphosphate; H2O

## Products
- (R)-nephthenol; diphosphate

Name of this enzyme: nephthenol synthase
EC 4.2.3.149
Class: Lyases > Carbon-oxygen lyases > Acting on phosphates
Systematic name: geranylgeranyl-diphosphate diphosphate-lyase [(R)-nephthenol-forming]
Also called: DtcycA (gene name); DtcycB (gene name)

## Comment
- Requires Mg2+. Two isozymes with this activity were isolated from the bacterium Streptomyces sp. SANK 60404. The enzyme encoded by the DtcycA gene also produces cembrene C (see EC 4.2.3.148, cembrene C synthase), while the enzyme encoded by the DtcycB gene also produces (R)-cembrene A and (1S,4E,8E,12E)-2,2,5,9,13-pentamethylcyclopentadeca-4,8,12-trien-1-ol (see EC 4.2.3.150, cembrene A synthase, and EC 4.2.3.151, pentamethylcyclopentadecatrienol synthase).

## Orthologs
- nephthenol/cembrene A/pentamethylcyclopentadecatrienol synthase (dtcycB, K20505)
- cembrene C/nephthenol synthase (dtcycA, K20504)

## History
- EC 4.2.3.149 created 2014

## References
- Meguro A et al. Identification and characterization of bacterial diterpene cyclases that synthesize the cembrane skeleton. Chembiochem 14:316-21 (2013) PMID:23386483
